# sulfite reductase (coenzyme F420)
EC 1.8.98.3
Class: Oxidoreductases > Acting on a sulfur group of donors > With other, known, physiological acceptors
Systematic name: hydrogen sulfide:coenzyme F420 oxidoreductase
Also called: coenzyme F420-dependent sulfite reductase; Fsr

## Reaction
  hydrogen sulfide + 3 oxidized coenzyme F420 + 3 H2O = sulfite + 3 reduced coenzyme F420

## Reactions in KEGG
  Hydrogen sulfide + 3 Coenzyme F420 + 3 H2O <=> Sulfite + 3 Reduced coenzyme F420 (R10803)

## Substrates
  hydrogen sulfide; oxidized coenzyme F420; H2O

## Products
  sulfite; reduced coenzyme F420

## Comment
  The enzyme, isolated from the archaeon Methanocaldococcus jannaschii, is involved in sulfite detoxification and assimilation.

## Orthologs
  sulfite reductase (coenzyme F420) (fsr, K21816)

## History
  EC 1.8.98.3 created 2014

## References
  Johnson EF and Mukhopadhyay B. A new type of sulfite reductase, a novel coenzyme F420-dependent enzyme, from the methanarchaeon Methanocaldococcus jannaschii. J Biol Chem 280:38776-86 (2005) PMID:16048999
  Johnson EF and Mukhopadhyay B. Coenzyme F420-dependent sulfite reductase-enabled sulfite detoxification and use  of sulfite as a sole sulfur source by Methanococcus maripaludis. Appl Environ Microbiol 74:3591-5 (2008) PMID:18378657
